MNXR175915: RXN-11100.c

Reaction: 2 sulfate + kappa-Carrageenan = mu-Carrageenan + O2
Not balanced or not checked.

The same reaction in each source database:
- ModelSEED rxn21399 (RXN-11100.c): O2 + mu-Carrageenan = 2 Sulfate + 2 H+ + kappa-Carrageenan
